Rabggtb, Rab geranylgeranyltransferase, beta subunit (Rattus norvegicus)

Lipid-related gene in the LIPID MAPS Proteome Database (LMP012522). Gene ID 25533. UniProt Q08603.

Map Location: 2q45
EC Number: 2.5.1.60
Summary: subunit of Rab geranylgeranyl transferase, which catalyses the transfer of geranylgeranyl groups to Rab protein cysteine residues [RGD, Feb 2006]
Catalytic Activity: Geranylgeranyl diphosphate + protein-cysteine = S-geranylgeranyl-protein + diphosphate. {ECO:0000269 PubMed:18399557, ECO:0000269 PubMed:18756270, ECO:0000269 PubMed:19894725, ECO:0000269 PubMed:22480322, ECO:0000269 PubMed:22963166, ECO:0000269 PubMed:8505342}.
Cofactor: Name=Zn(2+); Xref=ChEBI:CHEBI:29105; Evidence={ECO:0000269 PubMed:10745007, ECO:0000269 PubMed:12620235, ECO:0000269 PubMed:18399557, ECO:0000269 PubMed:18756270, ECO:0000269 PubMed:19894725, ECO:0000269 PubMed:22480322, ECO:0000269 PubMed:22963166}; Note=Binds 1 zinc ion per subunit. {ECO:0000269 PubMed:10745007, ECO:0000269 PubMed:12620235, ECO:0000269 PubMed:18399557, ECO:0000269 PubMed:18756270, ECO:0000269 PubMed:19894725, ECO:0000269 PubMed:22480322, ECO:0000269 PubMed:22963166};
Enzyme Regulation: The enzymatic reaction requires the aid of a Rab escort protein (also called component A), such as CHM.
Function: Catalyzes the transfer of a geranylgeranyl moiety from geranylgeranyl diphosphate to both cysteines of Rab proteins with the C-terminal sequence -XXCC, -XCXC and -CCXX, such as RAB1A, RAB3A, RAB5A and RAB7A. {ECO:0000269 PubMed:18399557, ECO:0000269 PubMed:18756270, ECO:0000269 PubMed:19894725, ECO:0000269 PubMed:22480322, ECO:0000269 PubMed:22963166, ECO:0000269 PubMed:8505342}.
Similarity: Belongs to the protein prenyltransferase subunit beta family
Similarity: Contains 6 PFTB repeats
Subunit: Heterotrimer composed of RABGGTA, RABGGTB and CHM; within this trimer, RABGGTA and RABGGTB form the catalytic component B, while CHM (component A) mediates peptide substrate binding. The Rab GGTase dimer (RGGT) interacts with CHM (component A) prior to Rab protein binding; the association is stabilized by geranylgeranyl pyrophosphate (GGpp). The CHM:RGGT:Rab complex is destabilized by GGpp. Interaction of RABGGTB with prenylated PTP4A2 precludes its association with RABGGTA and inhibits enzyme activity. {ECO:0000269 PubMed:10745007, ECO:0000269 PubMed:11675392, ECO:0000269 PubMed:12620235, ECO:0000269 PubMed:18399557, ECO:0000269 PubMed:18756270, ECO:0000269 PubMed:19894725, ECO:0000269 PubMed:22480322, ECO:0000269 PubMed:22963166, ECO:0000269 PubMed:8505342}.
Tissue Specificity: Most abundant in the heart, brain, spleen and liver. Less in the lung, muscle, kidney and testis; in these tissues, more abundant than the subunit alpha.
GO function: Rab geranylgeranyltransferase activity (IDA); Rab GTPase binding (IDA); zinc ion binding (IDA)
GO process: protein geranylgeranylation (IDA)
GO component: Rab-protein geranylgeranyltransferase complex (IDA)
Domains: Geranylgeranyl transferase type-2 subunit beta; Prenyltransferase/squalene oxidase; Terpenoid cyclases/protein prenyltransferase alpha-alpha toroid